EC 3.1.1.73: feruloyl esterase (BRENDA) (part 12 of 13)
Reaction: feruloyl-polysaccharide + H2O = ferulate + Polysaccharide

Rahmani, N.; Kahar, P.; Lisdiyanti, P.; Hermiati, E.; Lee, J.; Yopi, J.; Prasetya, B.; Ogino, C.; Kondo, A. Xylanase and feruloyl esterase from actinomycetes cultures could enhance sugarcane bagasse hydrolysis in the production of fermentable sugars (2018), Biosci. Biotechnol. Biochem., 23, 1-12 .
Organisms: Nonomuraea sp. ID06-094
Application: degradation (addition of a crude enzyme supernatant from high xylanase producing actinomycete strain Kitasatospora sp. ID06-480 and ethyl ferulate producing actinomycete strain Nonomuraea sp. ID06-094 to sugarcane bagasse hydrolysis with low-level loading of commercial enzyme Cellic® CTec2 enhances both the released amount of glucose and reducing sugars. High conversion yield of glucose from cellulose at 60.5% can be achieved after 72 h of saccharification)

Kelle, S.; Nieter, A.; Krings, U.; Zelena, K.; Linke, D.; Berger, R. Heterologous production of a feruloyl esterase from Pleurotus sapidus synthesizing feruloyl-saccharide esters (2016), Biotechnol. Appl. Biochem., 63, 852-862 .
Organisms: Pleurotus sapidus
Protein: e1 (D5GRP3)
Substrates and products: 5-O-(trans-feruloyl)-L-arabinofuranose + H2O -> ferulic acid + L-arabinose (83% of the activity with beta-D-xylopyranosyl-(1->2)-5-O-trans-feruloyl-L-arabinofuranose); alpha-L-galactopyranosyl-(1->2)-beta-D-xylopyranosyl-(1->2)-5-O-trans-feruloyl-L-arabinofuranose + H2O -> alpha-L-galactopyranosyl-(1->2)-beta-D-xylopyranosyl-(1->2)-L-arabinofuranose + ferulate (48.4% of the activity with beta-D-xylopyranosyl-(1->2)-5-O-trans-feruloyl-L-arabinofuranose); beta-D-xylopyranosyl-(1->2)-5-O-trans-feruloyl-L-arabinofuranose + H2O -> beta-D-xylopyranosyl-(1->2)-L-arabinofuranose + ferulate; destarched wheat bran + H2O -> ferulate + ?; ethyl ferulate + H2O -> ferulate + ethanol (61.1% of the activity with beta-D-xylopyranosyl-(1->2)-5-O-trans-feruloyl-L-arabinofuranose); methyl ferulate + H2O -> ferulate + methanol (62.6% of the activity with beta-D-xylopyranosyl-(1->2)-5-O-trans-feruloyl-L-arabinofuranose); methyl sinapinate + H2O -> sinapinate + methanol (22.4% of the activity with beta-D-xylopyranosyl-(1->2)-5-O-trans-feruloyl-L-arabinofuranose); enzyme catalyzes transesterification of methyl ferulate using D-glucose, D-fructose, and D-galactose and D-sucrose or D-maltose
KM: 0.227 mM for beta-D-xylopyranosyl-(1->2)-5-O-trans-feruloyl-L-arabinofuranose (pH 5.0, 37°C); 0.427 mM for methyl ferulate (pH 5.0, 37°C)
kcat: 1.2 s-1 for methyl ferulate (pH 5.0, 37°C); 1.96 s-1 for beta-D-xylopyranosyl-(1->2)-5-O-trans-feruloyl-L-arabinofuranose (pH 5.0, 37°C)
kcat/KM: 2.81 mM-1 s-1 for methyl ferulate (pH 5.0, 37°C); 8.64 mM-1 s-1 for beta-D-xylopyranosyl-(1->2)-5-O-trans-feruloyl-L-arabinofuranose (pH 5.0, 37°C)
Specific activity: 1027 µmol/min/mg (substrate methyl ferulate, pH 5.0, 37°C); 1681 µmol/min/mg (substrate beta-D-xylopyranosyl-(1->2)-5-O-trans-feruloyl-L-arabinofuranose, pH 5.0, 37°C)
Post-translational modification: glycoprotein (molecular mass of deglycosylated protein is around 60000 Da on SDS-PAGE and 59400, calculated. Molecular mass of glycosylated protein is around 70000 Da)
Variants: expression in Pichia pastoris with an N-terminal alpha-mating factor pre-pro sequence and under the control of a methanol inducible alcohol oxidase 1 promotor
Subunits: x * 70000, SDS-PAGE, recombinant protein, x * 60000, SDS-PAGE of Endo H treated protein
pH optimum: 5 (recombinant protein); 6 (native protein)
pH range: 3-8 (no activity below/above)
Temperature optimum: 50 °C
Cloning: expression in Escherichia coli and Pichia pastoris
Purification: recombinant protein
Names used: Est1

Rich, J.O.; Manitchotpisit, P.; Peterson, S.W.; Liu, S.; Leathers, T.D.; Anderson, A.M. Phylogenetic classification of Aureobasidium pullulans strains for production of feruloyl esterase (2016), Biotechnol. Lett., 38, 863-870 .
Organisms: Aureobasidium pullulans
Function: physiological function (feruloyl esterase production is associated with phylogenetic clades 4, 11, and particularly clade 8. Clade 8 strains NRRL 58552 and NRRL 62041 produces the highest levels of feruloyl esterase among strains tested)

Xu, Z.; He, H.; Zhang, S.; Guo, T.; Kong, J. Characterization of feruloyl esterases produced by the four lactobacillus species L. amylovorus, L. acidophilus, L. farciminis and L. fermentum, isolated from ensiled corn stover (2017), Front. Microbiol., 8, 941 .
Organisms: Lactobacillus amylovorus, Lactobacillus amylovorus CGMCC 11056
Protein: A0A1C9U7K7 [Lactobacillus amylovorus, Lactobacillus amylovorus CGMCC 11056]
Substrates and products: corn stover + H2O -> hydroxycinnamic acid isomers + ? [Lactobacillus amylovorus, Lactobacillus amylovorus CGMCC 11056]; methyl caffeate + H2O -> caffeate + methanol [Lactobacillus amylovorus, Lactobacillus amylovorus CGMCC 11056]; methyl ferulate + H2O -> ferulate + methanol [Lactobacillus amylovorus, Lactobacillus amylovorus CGMCC 11056]; methyl p-coumarate + H2O -> p-coumaric acid + methanol [Lactobacillus amylovorus, Lactobacillus amylovorus CGMCC 11056]; methyl sinapinate + H2O -> methanol + sinapic acid [Lactobacillus amylovorus, Lactobacillus amylovorus CGMCC 11056]
Inhibitors (-): Ba2+ (10 mM, 82% residual activtiy) [Lactobacillus amylovorus]; Ca2+ (10 mM, 87% residual activtiy) [Lactobacillus amylovorus]; Co2+ (10 mM, 74% residual activtiy) [Lactobacillus amylovorus]; Cu2+ (10 mM, no residual activtiy) [Lactobacillus amylovorus]; Fe2+ (10 mM, no residual activtiy) [Lactobacillus amylovorus]; Fe3+ (10 mM, no residual activtiy) [Lactobacillus amylovorus]; K+ (10 mM, 84% residual activtiy) [Lactobacillus amylovorus]; Mg2+ (10 mM, 84% residual activtiy) [Lactobacillus amylovorus]; Mn2+ (10 mM, 66% residual activtiy) [Lactobacillus amylovorus]; Zn2+ (10 mM, 68% residual activtiy) [Lactobacillus amylovorus]
Subunits: x * 29000, SDS-PAGE [Lactobacillus amylovorus]
Temperature range: 60 °C (60% residual activity) [Lactobacillus amylovorus]
pH stability: 6-9 (more than 75% of maximum activity) [Lactobacillus amylovorus]
Thermal stability: 40 °C (stable) [Lactobacillus amylovorus]; 50 °C (half-life 1 h) [Lactobacillus amylovorus]
Cloning: expression in Escherichia coli [Lactobacillus amylovorus]

Wang, L.; Li, Z.; Zhu, M.; Meng, L.; Wang, H.; Ng, T.B. An acidic feruloyl esterase from the mushroom Lactarius hatsudake A potential animal feed supplement (2016), Int. J. Biol. Macromol., 93, 290-295 .
Organisms: Lactarius hatsudake
Substrates and products: destarched wheat bran + H2O -> ferulic acid + ?; methyl caffeate + H2O -> caffeate + methanol; methyl ferulate + H2O -> ferulate + methanol; methyl p-coumarate + H2O -> methanol + p-coumarate
Metals and ions: Mg2+ (5 mM, 114% of initial activity)
Inhibitors (-): Al3+ (5 mM, 90% residual activity); Ca2+ (5 mM, 91% residual activity); Cd2+ (5 mM, 84% residual activity); Cu2+ (5 mM, 88% residual activity); Fe2+ (5 mM, no residual activity); Hg2+ (5 mM, no resiudal activity); Mn2+ (5 mM, 83% residual activity); not inhibiting/activating: K+ or Zn2+ at 5 mM
Specific activity: 5 µmol/min/mg (substrate methyl p-coumarate, pH 4.0, 30°C); 9.66 µmol/min/mg (substrate methyl ferulate, pH 4.0, 30°C); 13.14 µmol/min/mg (substrate methyl caffeate, pH 4.0, 30°C)
Subunits: monomer (1 * 55000, SDS-PAGE)
Molecular weight: 55000 Da (gel filtration)
pH optimum: 4
pH range: 3 (71% of maximum activity); 6 (completely inactive)
Temperature optimum: 30 °C
Temperature range: 70 °C (66% of maximum activity)

Schaer, A.; Sprecher, I.; Topakas, E.; Faulds, C.B.; Nystroem, L. Hydrolysis of nonpolar n-alkyl ferulates by feruloyl esterases (2016), J. Agric. Food Chem., 64, 8549-8554 .
Organisms: Acetivibrio thermocellus, rumen bacterium, Aspergillus niger, Thermothelomyces thermophilus, Thermothelomyces thermophilus DSM 1799
Protein: faeA (O42807) [Aspergillus niger]; Fae1a (G2QND5) [Thermothelomyces thermophilus, Thermothelomyces thermophilus DSM 1799]
Substrates and products: ethyl ferulate + H2O -> ferulate + ethanol [rumen bacterium, Acetivibrio thermocellus, Aspergillus niger, Thermothelomyces thermophilus, Thermothelomyces thermophilus DSM 1799]; methyl ferulate + H2O -> ferulate + methanol [rumen bacterium, Acetivibrio thermocellus, Aspergillus niger, Thermothelomyces thermophilus, Thermothelomyces thermophilus DSM 1799]; n-decyl ferulate + H2O -> ferulate + n-decanol [rumen bacterium, Acetivibrio thermocellus, Aspergillus niger]; n-hexyl ferulate + H2O -> ferulate + n-hexanol [rumen bacterium, Acetivibrio thermocellus, Aspergillus niger, Thermothelomyces thermophilus, Thermothelomyces thermophilus DSM 1799]; n-propyl ferulate + H2O -> ferulate + n-propanol [rumen bacterium, Acetivibrio thermocellus, Aspergillus niger, Thermothelomyces thermophilus, Thermothelomyces thermophilus DSM 1799]
KM: 0.0033 mM for n-decyl ferulate (pH 7.0, 40°C) [rumen bacterium]; 0.008 mM for n-decyl ferulate (pH 6.0, 40°C) [Aspergillus niger]; 0.01 mM for n-hexyl ferulate (pH 6.0, 40°C) [Thermothelomyces thermophilus]; 0.027 mM for n-propyl ferulate (pH 6.0, 40°C) [Thermothelomyces thermophilus]; 0.027 mM for n-hexyl ferulate (pH 7.0, 40°C) [rumen bacterium]; 0.029 mM for n-hexyl ferulate (pH 7.0, 40°C) [Acetivibrio thermocellus]; 0.04 mM for n-hexyl ferulate (pH 6.0, 40°C) [Aspergillus niger]; 0.048 mM for ethyl ferulate (pH 6.0, 40°C) [Thermothelomyces thermophilus]; 0.051 mM for methyl ferulate (pH 6.0, 40°C) [Thermothelomyces thermophilus]; 0.081 mM for n-propyl ferulate (pH 7.0, 40°C) [rumen bacterium]; 0.125 mM for n-decyl ferulate (pH 7.0, 40°C) [Acetivibrio thermocellus]; 0.134 mM for methyl ferulate (pH 7.0, 40°C) [rumen bacterium]; 0.149 mM for ethyl ferulate (pH 7.0, 40°C) [rumen bacterium]; 0.245 mM for n-propyl ferulate (pH 6.0, 40°C) [Aspergillus niger]; 0.611 mM for ethyl ferulate (pH 6.0, 40°C) [Aspergillus niger]; 1.123 mM for methyl ferulate (pH 6.0, 40°C) [Aspergillus niger]; 1.237 mM for n-propyl ferulate (pH 7.0, 40°C) [Acetivibrio thermocellus]; 2.472 mM for methyl ferulate (pH 7.0, 40°C) [Acetivibrio thermocellus]; 2.578 mM for ethyl ferulate (pH 7.0, 40°C) [Acetivibrio thermocellus]
kcat: 0.2 s-1 for n-hexyl ferulate (pH 7.0, 40°C) [Acetivibrio thermocellus]; 0.4 s-1 for n-decyl ferulate (pH 7.0, 40°C) [Acetivibrio thermocellus]; 2.6 s-1 for n-decyl ferulate (pH 7.0, 40°C) [rumen bacterium]; 3.2 s-1 for n-propyl ferulate (pH 7.0, 40°C) [Acetivibrio thermocellus]; 4.6 s-1 for n-decyl ferulate (pH 6.0, 40°C) [Aspergillus niger]; 5.7 s-1 for ethyl ferulate (pH 7.0, 40°C) [Acetivibrio thermocellus]; 6.1 s-1 for n-hexyl ferulate (pH 7.0, 40°C) [rumen bacterium]; 8 s-1 for methyl ferulate (pH 7.0, 40°C) [Acetivibrio thermocellus]; 8.8 s-1 for methyl ferulate (pH 6.0, 40°C) [Thermothelomyces thermophilus]; 8.9 s-1 for n-hexyl ferulate (pH 6.0, 40°C) [Thermothelomyces thermophilus]; 9.8 s-1 for n-hexyl ferulate (pH 6.0, 40°C) [Aspergillus niger]; 11.2 s-1 for ethyl ferulate (pH 6.0, 40°C) [Thermothelomyces thermophilus]; 12.1 s-1 for n-propyl ferulate (pH 6.0, 40°C) [Thermothelomyces thermophilus]; 29.4 s-1 for ethyl ferulate (pH 6.0, 40°C) [Aspergillus niger]; 30.7 s-1 for ethyl ferulate (pH 7.0, 40°C) [rumen bacterium]; 31.7 s-1 for n-propyl ferulate (pH 7.0, 40°C) [rumen bacterium]; 32.9 s-1 for methyl ferulate (pH 6.0, 40°C) [Aspergillus niger]; 33.5 s-1 for methyl ferulate (pH 7.0, 40°C) [rumen bacterium]; 44.6 s-1 for n-propyl ferulate (pH 6.0, 40°C) [Aspergillus niger]
kcat/KM: 2.2 mM-1 s-1 for ethyl ferulate (pH 7.0, 40°C) [Acetivibrio thermocellus]; 2.6 mM-1 s-1 for n-propyl ferulate (pH 7.0, 40°C) [Acetivibrio thermocellus]; 3.2 mM-1 s-1 for methyl ferulate (pH 7.0, 40°C) [Acetivibrio thermocellus]; 3.2 mM-1 s-1 for n-decyl ferulate (pH 7.0, 40°C) [Acetivibrio thermocellus]; 5.6 mM-1 s-1 for n-hexyl ferulate (pH 7.0, 40°C) [Acetivibrio thermocellus]; 29 mM-1 s-1 for methyl ferulate (pH 6.0, 40°C) [Aspergillus niger]; 48 mM-1 s-1 for ethyl ferulate (pH 6.0, 40°C) [Aspergillus niger]; 173 mM-1 s-1 for methyl ferulate (pH 6.0, 40°C) [Thermothelomyces thermophilus]; 182 mM-1 s-1 for n-propyl ferulate (pH 6.0, 40°C) [Aspergillus niger]; 206 mM-1 s-1 for ethyl ferulate (pH 7.0, 40°C) [rumen bacterium]; 225 mM-1 s-1 for n-hexyl ferulate (pH 7.0, 40°C) [rumen bacterium]; 236 mM-1 s-1 for ethyl ferulate (pH 6.0, 40°C) [Thermothelomyces thermophilus]; 243 mM-1 s-1 for n-hexyl ferulate (pH 6.0, 40°C) [Aspergillus niger]; 250 mM-1 s-1 for methyl ferulate (pH 7.0, 40°C) [rumen bacterium]; 391 mM-1 s-1 for n-propyl ferulate (pH 7.0, 40°C) [rumen bacterium]; 452 mM-1 s-1 for n-propyl ferulate (pH 6.0, 40°C) [Thermothelomyces thermophilus]; 547 mM-1 s-1 for n-decyl ferulate (pH 6.0, 40°C) [Aspergillus niger]; 780 mM-1 s-1 for n-decyl ferulate (pH 7.0, 40°C) [rumen bacterium]; 906 mM-1 s-1 for n-hexyl ferulate (pH 6.0, 40°C) [Thermothelomyces thermophilus]
Source tissue: commercial preparation [rumen bacterium, Acetivibrio thermocellus]
Names used: Fae1A [Thermothelomyces thermophilus]; FAEA [Aspergillus niger]; feruloyl esterase B [Thermothelomyces thermophilus]

Gao, L.; Wang, M.; Chen, S.; Zhang, D. Biochemical characterization of a novel feruloyl esterase from Penicillium piceum and its application in biomass bioconversion (2016), J. Mol. Catal. B, 133, S388-S394 .
Organisms: Talaromyces piceae
Protein: A0A1S5XVA5
Substrates and products: methyl caffeate + H2O -> caffeate + methanol; methyl ferulate + H2O -> ferulate + methanol; methyl p-coumarate + H2O -> p-coumarate + methanol; methyl sinapinate + H2O -> sinapinate + methanol; enzyme is active in degradation of corn stover, wheat bran, corn cob, and cassava stillage
Specific activity: 22 µmol/min/mg (substrate methyl ferulate, pH 3.0, 70°C)
Subunits: x * 56300, calculated, x * 56000, SDS-PAGE
pH optimum: 3
pH range: 3-5 (more than 96% of maximum activity)
Temperature optimum: 70 °C
Temperature range: 60 °C (65% of maximum activity); 80 °C (48% of maximum activity)
Thermal stability: 60 °C (half-life 150 min); 70 °C (half-life 220 min)
Crystal structure: molecular modeling of structure based on PDB entry 3WMT
Cloning: expression in Escherichia coli
Application: degradation (low doses of enzyme (120 microg/g substrate) increases glucose yields released from corn stover, wheat bran, corn cob, and cassava stillage residues by 68.8%, 38.6%, 15.6%, and 20.0%, respectively)
Names used: carboxylic ester hydrolase

Koseki, T.; Handa, H.; Watanabe, Y.; Ohtsuka, M.; Shiono, Y. An unusual feruloyl esterase from Aspergillus oryzae two tryptophan residues play a crucial role for the activity (2016), J. Mol. Catal. B, 133, S560-S568 .
Organisms: Aspergillus oryzae, Aspergillus oryzae ATCC 42149
Protein: AO090701000884 (Q2U7D3) [Aspergillus oryzae, Aspergillus oryzae ATCC 42149]
Substrates and products: alpha-naphthyl propionate + H2O -> alpha-naphthol + propionate [Aspergillus oryzae, Aspergillus oryzae ATCC 42149]; arabinoxylan + H2O -> ferulic acid + ? [Aspergillus oryzae, Aspergillus oryzae ATCC 42149]; ethyl ferulate + H2O -> ethanol + ferulate (no substrate of wild-type, but substrate of mutants W144Y and W142F) [Aspergillus oryzae, Aspergillus oryzae ATCC 42149]; methyl caffeate + H2O -> methanol + caffeate (no substrate of wild-type, but substrate of mutants W144Y and W142F) [Aspergillus oryzae]; methyl ferulate + H2O -> methanol + ferulate (no substrate of wild-type, but substrate of mutants W144Y and W142F) [Aspergillus oryzae, Aspergillus oryzae ATCC 42149]; methyl p-coumarate + H2O -> methanol + p-coumarate (no substrate of wild-type, but substrate of mutants W144Y and W142F) [Aspergillus oryzae]; methyl sinapinate + H2O -> methanol + sinapinate (no substrate of wild-type, but substrate of mutants W144Y and W142F) [Aspergillus oryzae]; wild-type rAoFaeD fails to cleave the methyl esters of ferulic acid, p-coumaric acid, caffeic acid, and sinapic acid and ethyl ester of ferulic acid [Aspergillus oryzae, Aspergillus oryzae ATCC 42149]
KM: 0.037 mM for methyl ferulate (mutant W144Y, pH 7.0, 37°C) [Aspergillus oryzae]; 0.044 mM for ethyl ferulate (mutant W142F, pH 7.0, 37°C) [Aspergillus oryzae]; 0.05 mM for methyl p-coumarate (mutant W144Y, pH 7.0, 37°C) [Aspergillus oryzae]; 0.057 mM for methyl caffeate (mutant W144Y, pH 7.0, 37°C) [Aspergillus oryzae]; 0.067 mM for methyl ferulate (mutant W142F, pH 7.0, 37°C) [Aspergillus oryzae]; 0.086 mM for ethyl ferulate (mutant W144Y, pH 7.0, 37°C) [Aspergillus oryzae]; 0.1 mM for methyl sinapinate (mutant W144Y, pH 7.0, 37°C) [Aspergillus oryzae]; 0.11 mM for methyl p-coumarate (mutant W142F, pH 7.0, 37°C) [Aspergillus oryzae]; 0.12 mM for methyl caffeate (mutant W142F, pH 7.0, 37°C) [Aspergillus oryzae]; 0.15 mM for methyl sinapinate (mutant W142F, pH 7.0, 37°C) [Aspergillus oryzae]; 0.44 mM for alpha-naphthyl propionate (mutant W144Y, pH 7.0, 37°C) [Aspergillus oryzae]; 0.45 mM for alpha-naphthyl propionate (mutant W142F, pH 7.0, 37°C) [Aspergillus oryzae]; 0.58 mM for alpha-naphthyl propionate (wild-type, pH 7.0, 37°C) [Aspergillus oryzae]
kcat: 0.18 s-1 for methyl caffeate (mutant W144Y, pH 7.0, 37°C) [Aspergillus oryzae]; 0.23 s-1 for methyl ferulate (mutant W144Y, pH 7.0, 37°C) [Aspergillus oryzae]; 0.31 s-1 for methyl caffeate (mutant W142F, pH 7.0, 37°C) [Aspergillus oryzae]; 0.35 s-1 for methyl p-coumarate (mutant W144Y, pH 7.0, 37°C) [Aspergillus oryzae]; 0.51 s-1 for methyl ferulate (mutant W142F, pH 7.0, 37°C) [Aspergillus oryzae]; 0.57 s-1 for methyl p-coumarate (mutant W142F, pH 7.0, 37°C) [Aspergillus oryzae]; 0.68 s-1 for methyl sinapinate (mutant W144Y, pH 7.0, 37°C) [Aspergillus oryzae]; 1.78 s-1 for methyl sinapinate (mutant W142F, pH 7.0, 37°C) [Aspergillus oryzae]; 3.79 s-1 for alpha-naphthyl propionate (mutant W144Y, pH 7.0, 37°C) [Aspergillus oryzae]; 5.74 s-1 for alpha-naphthyl propionate (mutant W142F, pH 7.0, 37°C) [Aspergillus oryzae]; 5.8 s-1 for alpha-naphthyl propionate (wild-type, pH 7.0, 37°C) [Aspergillus oryzae]; 71.6 s-1 for ethyl ferulate (mutant W142F, pH 7.0, 37°C) [Aspergillus oryzae]; 92.1 s-1 for ethyl ferulate (mutant W144Y, pH 7.0, 37°C) [Aspergillus oryzae]
kcat/KM: 2.6 mM-1 s-1 for methyl caffeate (mutant W142F, pH 7.0, 37°C) [Aspergillus oryzae]; 3.2 mM-1 s-1 for methyl caffeate (mutant W144Y, pH 7.0, 37°C) [Aspergillus oryzae]; 5.5 mM-1 s-1 for methyl p-coumarate (mutant W142F, pH 7.0, 37°C) [Aspergillus oryzae]; 6.2 mM-1 s-1 for methyl ferulate (mutant W144Y, pH 7.0, 37°C) [Aspergillus oryzae]; 6.7 mM-1 s-1 for methyl sinapinate (mutant W144Y, pH 7.0, 37°C) [Aspergillus oryzae]; 6.9 mM-1 s-1 for methyl p-coumarate (mutant W144Y, pH 7.0, 37°C) [Aspergillus oryzae]; 7.7 mM-1 s-1 for methyl ferulate (mutant W142F, pH 7.0, 37°C) [Aspergillus oryzae]; 8.6 mM-1 s-1 for alpha-naphthyl propionate (mutant W144Y, pH 7.0, 37°C) [Aspergillus oryzae]; 10 mM-1 s-1 for alpha-naphthyl propionate (wild-type, pH 7.0, 37°C) [Aspergillus oryzae]; 11.9 mM-1 s-1 for methyl sinapinate (mutant W142F, pH 7.0, 37°C) [Aspergillus oryzae]; 12.7 mM-1 s-1 for alpha-naphthyl propionate (mutant W142F, pH 7.0, 37°C) [Aspergillus oryzae]; 1071 mM-1 s-1 for ethyl ferulate (mutant W144Y, pH 7.0, 37°C) [Aspergillus oryzae]; 1627 mM-1 s-1 for ethyl ferulate (mutant W142F, pH 7.0, 37°C) [Aspergillus oryzae]
Localisation: extracellular (recombinant protein) [Aspergillus oryzae]
Variants: W142F (contrary to wild type, mutant is active against methyl esters of ferulic acid, p-coumaric acid, caffeic acid, and sinapic acid and ethyl ester of ferulic acid and exhibits enhanced production of ferulic acid from wheat arabinoxylan) [Aspergillus oryzae]; W144Y (contrary to wild type, mutant is active against methyl esters of ferulic acid, p-coumaric acid, caffeic acid, and sinapic acid and ethyl ester of ferulic acid and exhibits enhanced production of ferulic acid from wheat arabinoxylan) [Aspergillus oryzae]
Subunits: x * 30000, SDS-PAGE [Aspergillus oryzae]
pH optimum: 7 [Aspergillus oryzae]
Temperature optimum: 45 °C [Aspergillus oryzae]
pH stability: 7-10 [Aspergillus oryzae]
Cloning: expression in Pichia pastoris [Aspergillus oryzae]
Names used: AO090701000884 [Aspergillus oryzae]; FaeD [Aspergillus oryzae]

Nieter, A.; Kelle, S.; Linke, D.; Berger, R.G. A p-coumaroyl esterase from Rhizoctonia solani with a pronounced chlorogenic acid esterase activity (2017), New Biotechnol., 37, 153-161 .
Organisms: Rhizoctonia solani
Protein: A0A1D0BQV8
Substrates and products: 2-O-trans-feruloyl-alpha-L-arabinofuranosyl-(1->5)-L-arabinofuranose + H2O -> ferulic acid + alpha-L-arabinofuranosyl-(1->5)-L-arabinofuranose; 5-O-trans-feruloyl-L-arabinofuranose + H2O -> ferulic acid + L-arabinofuranose; alpha-L-galactopyranosyl-(1->2)-beta-D-xylopyranosyl-(1->2)-5-O-trans-feruloyl-L-arabinofuranose + H2O -> ferulic acid + alpha-L-galactopyranosyl-(1->2)-beta-D-xylopyranosyl-(1->2)-L-arabinofuranose; beta-D-xylopyranosyl-(1->2)-5-O-trans-feruloyl-L-arabinofuranose + H2O -> ferulic acid + beta-D-xylopyranosyl-(1->2)-L-arabinofuranose; chlorogenate + H2O -> caffeate + quinate (83% of the activity with methyl p-coumarate); coffee pulp + H2O -> caffeate + ferulate + p-coumarate + ?; D-xylopyranosyl-(1->4)-beta-D-xylopyranosyl-(1->3)-5-O-trans-feruloyl-L-arabinofuranose + H2O -> ferulic acid + D-xylopyranosyl-(1->4)-beta-D-xylopyranosyl-(1->3)-L-arabinofuranose; destarched wheat bran + H2O -> caffeate + ferulate + p-coumarate + ?; ethyl ferulate + H2O -> ethanol + ferulate; methyl caffeate + H2O -> methanol + caffeate; methyl ferulate + H2O -> methanol + ferulate; methyl p-coumarate + H2O -> methanol + p-coumarate; sugar beet pectin + H2O -> caffeate + ferulate + p-coumarate + ?
KM: 0.0183 mM for chlorogenate (pH 6.0, 37°C); 0.0285 mM for methyl caffeate (pH 6.0, 37°C); 0.0358 mM for methyl p-coumarate (pH 6.0, 37°C); 0.0384 mM for beta-D-xylopyranosyl-(1->2)-5-O-trans-feruloyl-L-arabinofuranose (pH 6.0, 37°C)
kcat: 20 s-1 for methyl caffeate (pH 6.0, 37°C); 29.1 s-1 for beta-D-xylopyranosyl-(1->2)-5-O-trans-feruloyl-L-arabinofuranose (pH 6.0, 37°C); 29.3 s-1 for chlorogenate (pH 6.0, 37°C); 33.1 s-1 for methyl p-coumarate (pH 6.0, 37°C)
kcat/KM: 702 mM-1 s-1 for methyl caffeate (pH 6.0, 37°C); 759 mM-1 s-1 for beta-D-xylopyranosyl-(1->2)-5-O-trans-feruloyl-L-arabinofuranose (pH 6.0, 37°C); 925 mM-1 s-1 for methyl p-coumarate (pH 6.0, 37°C); 1598 mM-1 s-1 for chlorogenate (pH 6.0, 37°C)
Temperature optimum: 30 °C
Temperature range: 37 °C (more than 80% of maximum activity); 40 °C (rapid loss of activity above)
Thermal stability: 30 °C (1 h, 55% residual activity); 40 °C (1 h, almost complete loss of activity)
Cloning: expression in Pichia pastoris
Names used: FAE3

Russo, M.; Fabersani, E.; Abeijon-Mukdsi, M.C.; Ross, R.; Fontana, C.; Benitez-Paez, A.; Gauffin-Cano, P.; Medina, R.B. Lactobacillus fermentum CRL1446 ameliorates oxidative and metabolic parameters by increasing intestinal feruloyl esterase activity and modulating microbiota in caloric-restricted mice (2016), Nutrients, 8, E415 .
Organisms: Limosilactobacillus fermentum, Limosilactobacillus fermentum CRL1446
Application: medicine (caloric-restricted diet increases abundance of Bacteroidetes and Lactobacillus fermentum CRL1446 administration increases abundance of Bifidobacterium and Lactobacillus genus in mice. Lactobacillus fermentun CRL1446 exerts a bifidogenic effect under caloric-restricted conditions by increasing intestinal feruloyl esterase activity and modulating microbiota) [Limosilactobacillus fermentum]

Morris, P.; Dalton, S.; Langdon, T.; Hauck, B.; de Buanafina, M.M.O. Expression of a fungal ferulic acid esterase in suspension cultures of tall fescue (Festuca arundinacea) decreases cell wall feruloylation and increases rates of cell wall digestion (2017), Plant Cell Tissue Organ Cult., 129, 181-193 .
Organisms: Aspergillus niger
Protein: faeA (O42807)
Function: physiological function (non-embryogenic cell suspension cultures of Festuca arundinacea expressing Aspergillus niger faeA targeted to the apoplast, or endoplasmic reticulum, or to the vacuole, show both reduced ferulate levels and increased levels of xylanase-mediated release of wall phenolics on autodigestion as well as increased rates of cell wall digestion in a simulated rumen environment)

Wang, X.; Bai, Y.; Cai, Y.; Zheng, X. Biochemical characteristics of three feruloyl esterases with a broad substrate spectrum from Bacillus amyloliquefaciens H47 (2017), Process Biochem., 53, 109-115 .
Organisms: Bacillus amyloliquefaciens, Bacillus amyloliquefaciens H47
Protein: A0A1B1WA13, A0A1B1WA14 (A0A1B1WA13: isoform Fae04; A0A1B1WA14: isoform Fae06; isoform Fae09, cf. EC 3.1.1.42) [Bacillus amyloliquefaciens, Bacillus amyloliquefaciens H47]
Substrates and products: chlorogenate + H2O -> caffeate + quinate [Bacillus amyloliquefaciens, Bacillus amyloliquefaciens H47]; cinnamic acid benzyl ester + H2O -> cinnamate + benzyl alcohol [Bacillus amyloliquefaciens]; ethyl caffeate + H2O -> ethanol + caffeate [Bacillus amyloliquefaciens]; ethyl ferulate + H2O -> ethanol + ferulate [Bacillus amyloliquefaciens, Bacillus amyloliquefaciens H47]; geranyl acetate + H2O -> geraniol + acetate [Bacillus amyloliquefaciens, Bacillus amyloliquefaciens H47]; methyl ferulate + H2O -> methanol + ferulate [Bacillus amyloliquefaciens]; methyl p-coumarate + H2O -> methanol + p-coumarate [Bacillus amyloliquefaciens]; methyl sinapinate + H2O -> methanol + sinapinate [Bacillus amyloliquefaciens]; phenethyl caffeate + H2O -> phenylethanol + caffeate [Bacillus amyloliquefaciens]; vinyl benzoate + H2O -> vinyl alcohol + benzoate [Bacillus amyloliquefaciens]
Metals and ions: Ca2+ (1 mM, 107% of initial activity) [Bacillus amyloliquefaciens]; Co2+ (1 mM, 115% of initial activity) [Bacillus amyloliquefaciens]; Co2+ (1 mM, 107% of initial activity) [Bacillus amyloliquefaciens]; K+ (1 mM, 115% of initial activity) [Bacillus amyloliquefaciens]; K+ (1 mM, 105% of initial activity) [Bacillus amyloliquefaciens]; Mg2+ (1 mM, 143% of initial activity) [Bacillus amyloliquefaciens]; Mn2+ (1 mM, 113% of initial activity) [Bacillus amyloliquefaciens]; Na+ (1 mM, 120% of initial activity) [Bacillus amyloliquefaciens]; Na+ (1 mM, 151% of initial activity) [Bacillus amyloliquefaciens]
Activators (+): EDTA (1 mM, 108% of initial activity) [Bacillus amyloliquefaciens]; EDTA (1 mM, 111% of initial activity) [Bacillus amyloliquefaciens]; EDTA (1 mM, 62.7% of initial activity) [Bacillus amyloliquefaciens]
Inhibitors (-): Ca2+ (1 mM, 93% of initial activity) [Bacillus amyloliquefaciens]; Cu2+ (1 mM, 55.6% of initial activity; 1 mM, 57.6% of initial activity; 1 mM, 8.5% of initial activity) [Bacillus amyloliquefaciens]; Fe2+ (1 mM, 61% of initial activity; 1 mM, 71% of initial activity; 1 mM, 84% of initial activity) [Bacillus amyloliquefaciens]; K+ (1 mM, 88% of initial activity) [Bacillus amyloliquefaciens]; Mg2+ (1 mM, 92% of initial activity; 1 mM, 94% of initial activity) [Bacillus amyloliquefaciens]; Mn2+ (1 mM, 83% of initial activity) [Bacillus amyloliquefaciens]; Na+ (1 mM, 95% of initial activity) [Bacillus amyloliquefaciens]; Ni2+ (1 mM, 15.1% of initial activity; 1 mM, 44.5% of initial activity; 1 mM, 63% of initial activity) [Bacillus amyloliquefaciens]; PMSF (1 mM, 15% of initial activity; 1 mM, 55% of initial activity; 1 mM, 60% of initial activity) [Bacillus amyloliquefaciens]; Zn2+ (1 mM, 14.3% of initial activity; 1 mM, 67.7% of initial activity; 1 mM, 74% of initial activity) [Bacillus amyloliquefaciens]
KM: 0.49 mM for methyl ferulate (pH 8.0, 40°C) [Bacillus amyloliquefaciens]; 0.58 mM for ethyl ferulate (pH 8.0, 35°C) [Bacillus amyloliquefaciens]; 0.78 mM for methyl p-coumarate (pH 8.0, 30°C) [Bacillus amyloliquefaciens]; 0.86 mM for ethyl ferulate (pH 8.0, 40°C) [Bacillus amyloliquefaciens]; 1.14 mM for methyl ferulate (pH 8.0, 30°C) [Bacillus amyloliquefaciens]; 1.42 mM for methyl p-coumarate (pH 8.0, 35°C) [Bacillus amyloliquefaciens]; 1.51 mM for chlorogenate (pH 8.0, 35°C) [Bacillus amyloliquefaciens]; 1.81 mM for methyl p-coumarate (pH 8.0, 40°C) [Bacillus amyloliquefaciens]; 1.99 mM for methyl ferulate (pH 8.0, 35°C) [Bacillus amyloliquefaciens]; 2.15 mM for ethyl ferulate (pH 8.0, 30°C) [Bacillus amyloliquefaciens]; 4.79 mM for chlorogenate (pH 8.0, 40°C) [Bacillus amyloliquefaciens]; 6.06 mM for chlorogenate (pH 8.0, 30°C) [Bacillus amyloliquefaciens]
kcat: 0.34 s-1 for methyl ferulate (pH 8.0, 40°C) [Bacillus amyloliquefaciens]; 1.05 s-1 for ethyl ferulate (pH 8.0, 40°C) [Bacillus amyloliquefaciens]; 2.2 s-1 for methyl p-coumarate (pH 8.0, 35°C) [Bacillus amyloliquefaciens]; 3.18 s-1 for ethyl ferulate (pH 8.0, 35°C) [Bacillus amyloliquefaciens]; 6.52 s-1 for chlorogenate (pH 8.0, 35°C) [Bacillus amyloliquefaciens]; 8.6 s-1 for methyl ferulate (pH 8.0, 35°C) [Bacillus amyloliquefaciens]; 8.9 s-1 for methyl p-coumarate (pH 8.0, 30°C) [Bacillus amyloliquefaciens]; 12 s-1 for methyl ferulate (pH 8.0, 30°C) [Bacillus amyloliquefaciens]; 12.06 s-1 for chlorogenate (pH 8.0, 40°C) [Bacillus amyloliquefaciens]; 25 s-1 for ethyl ferulate (pH 8.0, 30°C) [Bacillus amyloliquefaciens]; 43.88 s-1 for methyl p-coumarate (pH 8.0, 35°C) [Bacillus amyloliquefaciens]; 275 s-1 for chlorogenate (pH 8.0, 30°C) [Bacillus amyloliquefaciens]
kcat/KM: 0.69 mM-1 s-1 for methyl ferulate (pH 8.0, 40°C) [Bacillus amyloliquefaciens]; 1.21 mM-1 s-1 for methyl p-coumarate (pH 8.0, 40°C) [Bacillus amyloliquefaciens]; 1.23 mM-1 s-1 for ethyl ferulate (pH 8.0, 40°C) [Bacillus amyloliquefaciens]; 2.52 mM-1 s-1 for chlorogenate (pH 8.0, 40°C) [Bacillus amyloliquefaciens]; 4.32 mM-1 s-1 for methyl ferulate (pH 8.0, 35°C) [Bacillus amyloliquefaciens]; 4.32 mM-1 s-1 for chlorogenate (pH 8.0, 35°C) [Bacillus amyloliquefaciens]; 5.48 mM-1 s-1 for ethyl ferulate (pH 8.0, 35°C) [Bacillus amyloliquefaciens]; 10.57 mM-1 s-1 for methyl ferulate (pH 8.0, 30°C) [Bacillus amyloliquefaciens]; 11.4 mM-1 s-1 for methyl p-coumarate (pH 8.0, 30°C) [Bacillus amyloliquefaciens]; 11.72 mM-1 s-1 for ethyl ferulate (pH 8.0, 30°C) [Bacillus amyloliquefaciens]; 30.9 mM-1 s-1 for methyl p-coumarate (pH 8.0, 35°C) [Bacillus amyloliquefaciens]; 45.31 mM-1 s-1 for chlorogenate (pH 8.0, 30°C) [Bacillus amyloliquefaciens]
Subunits: x * 31000, SDS-PAGE [Bacillus amyloliquefaciens]; x * 30000, SDS-PAGE [Bacillus amyloliquefaciens]; x * 29000, SDS-PAGE [Bacillus amyloliquefaciens]
pH optimum: 8 [Bacillus amyloliquefaciens]
Temperature optimum: 30 °C [Bacillus amyloliquefaciens]; 35 °C [Bacillus amyloliquefaciens]; 40 °C [Bacillus amyloliquefaciens]
Temperature range: 60 °C (60% residual activity) [Bacillus amyloliquefaciens]
pH stability: 3-5 [Bacillus amyloliquefaciens]; 8-9 [Bacillus amyloliquefaciens]
Thermal stability: 55 °C (complete inactivation) [Bacillus amyloliquefaciens]; 60 °C (complete inactivation) [Bacillus amyloliquefaciens]
Names used: KX091144 [Bacillus amyloliquefaciens]

Antonopoulou, I.; Papadopoulou, A.; Iancu, L.; Cerullo, G.; Ralli, M.; Jütten, P.; Piechot, A.; Faraco, V.; Kletsas, D.; Rova, U.; Christakopoulos, P. Optimization of enzymatic synthesis of L-arabinose ferulate catalyzed by feruloyl esterases from Myceliophthora thermophila in detergentless microemulsions and assessment of its antioxidant and cytotoxicity activities (2018), Process Biochem., 65, 100-108 .
Organisms: Thermothelomyces heterothallicus, Thermothelomyces thermophilus, Thermothelomyces thermophilus DSM 1799
Protein: A0A1L4AJD2 [Thermothelomyces heterothallicus]; Fae1a (G2QND5) [Thermothelomyces thermophilus, Thermothelomyces thermophilus DSM 1799]
Substrates and products: L-arabinosyl ferulate + H2O -> L-arabinose + ferulate [Thermothelomyces thermophilus, Thermothelomyces heterothallicus, Thermothelomyces thermophilus DSM 1799]; vinyl ferulate + H2O -> vinyl alcohol + ferulate [Thermothelomyces thermophilus, Thermothelomyces heterothallicus, Thermothelomyces thermophilus DSM 1799]; vinyl ferulate + L-arabinose -> L-arabinyl ferulate + vinyl alcohol [Thermothelomyces thermophilus, Thermothelomyces heterothallicus, Thermothelomyces thermophilus DSM 1799]
Specific activity: 0.67 µmol/min/mg (transesterification, pH 6.0, 45°C in 19.8: 74.7: 5.5 v/v/v n-hexane: t-butanol: 100 mM MOPSNaOH) [Thermothelomyces thermophilus]; 4.8 µmol/min/mg (transesterification, pH 6.0, 45°C in 19.8: 74.7: 5.5 v/v/v n-hexane: t-butanol: 100 mM MOPSNaOH) [Thermothelomyces heterothallicus]; 18.2 µmol/min/mg (hydrolysis of vinyl ferulate, pH 6.0, 45°C) [Thermothelomyces thermophilus]; 19.3 µmol/min/mg (hydrolysis of vinyl ferulate, pH 6.0, 45°C) [Thermothelomyces heterothallicus]; 47.3 µmol/min/mg (hydrolysis of L-arabinosyl ferulate, pH 6.0, 45°C) [Thermothelomyces heterothallicus]; 57.1 µmol/min/mg (hydrolysis of L-arabinosyl ferulate, pH 6.0, 45°C) [Thermothelomyces thermophilus]
Names used: Fae1A [Thermothelomyces thermophilus]; FaeB1 [Thermothelomyces heterothallicus]